Organism: Pyrococcus abyssi (strain GE5 / Orsay)

Sub-pathway: UMP from uracil
Step 1 of 1: Uracil phosphoribosyltransferase, gene upp (PYRAB07880), UniProt Q9V0K1, EC 2.4.2.9
  UMP + diphosphate = 5-phospho-alpha-D-ribose 1-diphosphate + uracil [RHEA:13017]
  Cofactors: Mg(2+)
  Regulation: Allosterically activated by GTP.
  Evidence for the pathway: by sequence model

Pathway: UMP biosynthesis via salvage pathway (pyrimidine metabolism) in Pyrococcus abyssi (strain GE5 / Orsay).
